Relations of Homo sapiens LINC02585 in Comparative Toxicogenomics Database, through Pathway Commons
Pathway Commons computed the links between genes from records about chemicals. Many just mean that two genes share a chemical or a treatment in the cited papers.

LINC02585 has its expression controlled by NAT10 [PMID 35877022].
LINC02585 is affected by aristolochic acid A [PMID 33212167]; bisphenol A [PMID 31715268].